One subsystem of iEC042_1314, a genome-scale metabolic model of Escherichia coli 042: 3 reactions and 5 genes.

- D Galactosamine [periplasm] + Phosphoenolpyruvate [cytosol] -> D Galactosamine 6 phosphate [cytosol] + Pyruvate [cytosol]. D Galactosamine transport via PEPPyr  periplasm, encoded by agaF and agaB and agaC and agaD. MetaNetX MNXR99932.
- D Galactosamine 6 phosphate + H2O -> Ammonium + D-Tagatose 6-phosphate in the cytosol. N Acetyl D Galactosamine 6 phosphate isomerase (EC 5.3.1.-), encoded by agaI. Rhea 47683, 47681; KEGG R08365; MetaNetX MNXR99931.
- N Acetyl D galactosamine 6 phosphate + H2O -> D Galactosamine 6 phosphate + Ammonium in the cytosol. D Galactosamine 6 phosphate isomerase, encoded by agaI. MetaNetX MNXR95236.

Subsystem: Alternate Carbon source